Organism: Yersinia pseudotuberculosis serotype IB (strain PB1/+)

Sub-pathway: isopentenyl diphosphate from 1-deoxy-D-xylulose 5-phosphate
Step 1 of 6: 1-deoxy-D-xylulose 5-phosphate reductoisomerase, gene dxr (YPTS_3119), UniProt B2JZ30, EC 1.1.1.267
  1-deoxy-D-xylulose 5-phosphate + NADPH + H(+) => 2-C-methyl-D-erythritol 4-phosphate + NADP(+) [RHEA:13717]
  Cofactors: Mg(2+), Mn(2+)
  Evidence for the pathway: by sequence model
Step 2 of 6: 2-C-methyl-D-erythritol 4-phosphate cytidylyltransferase, gene ispD (YPTS_0804), UniProt B2K577, EC 2.7.7.60
  2-C-methyl-D-erythritol 4-phosphate + CTP + H(+) = 4-CDP-2-C-methyl-D-erythritol + diphosphate [RHEA:13429]
  Evidence for the pathway: by sequence model
Step 3 of 6: 4-diphosphocytidyl-2-C-methyl-D-erythritol kinase, gene ispE (YPTS_2060), UniProt B2K2Y7, EC 2.7.1.148
  4-CDP-2-C-methyl-D-erythritol + ATP = 4-CDP-2-C-methyl-D-erythritol 2-phosphate + ADP + H(+) [RHEA:18437]
  Evidence for the pathway: by sequence model
Step 4 of 6: 2-C-methyl-D-erythritol 2,4-cyclodiphosphate synthase, gene ispF (YPTS_0805), UniProt B2K578, EC 4.6.1.12
  4-CDP-2-C-methyl-D-erythritol 2-phosphate = 2-C-methyl-D-erythritol 2,4-cyclic diphosphate + CMP [RHEA:23864]
  Cofactors: a divalent metal cation
  Function: Involved in the biosynthesis of isopentenyl diphosphate (IPP) and dimethylallyl diphosphate (DMAPP), two major building blocks of isoprenoid compounds. Catalyzes the conversion of 4-diphosphocytidyl-2-C-methyl-D-erythritol 2-phosphate (CDP-ME2P) to 2-C-methyl-D-erythritol 2,4-cyclodiphosphate (ME-CPP) with a corresponding release of cytidine 5-monophosphate (CMP).
  Evidence for the pathway: by sequence model
Step 5 of 6: 4-hydroxy-3-methylbut-2-en-1-yl diphosphate synthase (flavodoxin), gene ispG (YPTS_2950), UniProt B2K9Q0, EC 1.17.7.3
  (2E)-4-hydroxy-3-methylbut-2-enyl diphosphate + oxidized [flavodoxin] + H2O + 2 H(+) = 2-C-methyl-D-erythritol 2,4-cyclic diphosphate + reduced [flavodoxin] [RHEA:43604]
  Cofactors: [4Fe-4S] cluster
  Evidence for the pathway: by sequence model
Step 6 of 6: 4-hydroxy-3-methylbut-2-enyl diphosphate reductase, gene ispH (YPTS_0644), UniProt B2K3M9, EC 1.17.7.4
  isopentenyl diphosphate + 2 oxidized [2Fe-2S]-[ferredoxin] + H2O = (2E)-4-hydroxy-3-methylbut-2-enyl diphosphate + 2 reduced [2Fe-2S]-[ferredoxin] + 2 H(+) [RHEA:24488]
  dimethylallyl diphosphate + 2 oxidized [2Fe-2S]-[ferredoxin] + H2O = (2E)-4-hydroxy-3-methylbut-2-enyl diphosphate + 2 reduced [2Fe-2S]-[ferredoxin] + 2 H(+) [RHEA:24825]
  Cofactors: [4Fe-4S] cluster
  Function: Catalyzes the conversion of 1-hydroxy-2-methyl-2-(E)-butenyl 4-diphosphate (HMBPP) into a mixture of isopentenyl diphosphate (IPP) and dimethylallyl diphosphate (DMAPP). Acts in the terminal step of the DOXP/MEP pathway for isoprenoid precursor biosynthesis.
  Evidence for the pathway: by sequence model

Pathway: isopentenyl diphosphate biosynthesis via DXP pathway (isoprenoid biosynthesis) in Yersinia pseudotuberculosis serotype IB (strain PB1/+).
